Organism: Homo sapiens

Regulation collected from pathway and interaction resources:
- GUCY2D (Retinal guanylyl cyclase 1) acts on [this gene product] [HPRD, PhosphoPoint, Wang; PMID 9931003]

Intercellular roles and location: extracellular, intracellular, ligand

Target: GUCA1A
Identifier: P43080
Protein name: Guanylyl cyclase-activating protein 1